An enzyme

## Reaction
- S-adenosyl-L-methionine + guanine37 in tRNA = S-adenosyl-L-homocysteine + N1-methylguanine37 in tRNA

## Reactions in KEGG
- S-Adenosyl-L-methionine + tRNA guanine <=> S-Adenosyl-L-homocysteine + tRNA containing N1-methylguanine (R00597)

## Substrates
- S-adenosyl-L-methionine; guanine37 in tRNA

## Products
- S-adenosyl-L-homocysteine; N1-methylguanine37 in tRNA

This enzyme is tRNA (guanine37-N1)-methyltransferase.
EC 2.1.1.228
Class: Transferases > Transferring one-carbon groups > Methyltransferases
Systematic name: S-adenosyl-L-methionine:tRNA (guanine37-N1)-methyltransferase
Also called: TrmD; tRNA (m1G37) methyltransferase; transfer RNA (m1G37) methyltransferase; Trm5p; TRMT5; tRNA-(N1G37) methyltransferase; MJ0883 (gene name)

## Comment
- This enzyme is important for the maintenance of the correct reading frame during translation. Unlike TrmD from Escherichia coli, which recognizes the G36pG37 motif preferentially, the human enzyme (encoded by TRMT5) also methylates inosine at position 37 [4].

## Orthologs
- tRNA (guanine37-N1)-methyltransferase (TRM5, TRMT5, K15429): human TRMT5; budding yeast TRM5; Arabidopsis AT3G56120, AT4G27340
- tRNA (guanine37-N1)-methyltransferase (trmD, K00554): E. coli trmD

## History
- EC 2.1.1.228 created 2011 (EC 2.1.1.31 created 1971, part transferred 2011 to EC 2.1.1.228)

## References
- Takeda H et al. The substrate specificity of tRNA (m1G37) methyltransferase (TrmD) from Aquifex aeolicus. Genes Cells 11:1353-65 (2006) PMID:17121543
- Lee C et al. Yeast mitochondrial initiator tRNA is methylated at guanosine 37 by the Trm5-encoded tRNA (guanine-N1-)-methyltransferase. J Biol Chem 282:27744-53 (2007) PMID:17652090
- O'Dwyer K et al. Characterization of Streptococcus pneumoniae TrmD, a tRNA methyltransferase essential for growth. J Bacteriol 186:2346-54 (2004) PMID:15060037
- Brule H et al. Isolation and characterization of the human tRNA-(N1G37) methyltransferase (TRM5) and comparison to the Escherichia coli TrmD protein. Biochemistry 43:9243-55 (2004) PMID:15248782
- Goto-Ito S et al. Crystal structure of archaeal tRNA(m(1)G37)methyltransferase aTrm5. Proteins 72:1274-89 (2008) PMID:18384044
- Ahn HJ et al. Crystal structure of tRNA(m1G37)methyltransferase: insights into tRNA recognition. EMBO J 22:2593-603 (2003) PMID:12773376
